APOO: pathway-derived functional interactions
Reactome functional interaction network. Organism: Homo sapiens.

- APOO is functionally linked, without direction, to [same complex, shared input] APOOL, CHCHD3, CHCHD6, DNAJC11, HSPA9, IMMT, MICOS10, MICOS13, MTX1, MTX2, SAMM50, TMEM11.